Cbl-Cd2ap-Flt1 complex
Mus musculus, CORUM

After VEGF stimulation the Cbl-Cda2p complex binds to activated Flt-1 and plays a crucial role in endocytosis and subsequent ubiquitination of Flt-1.

Functions: protein ubiquitination; endocytosis; transmembrane receptor protein tyrosine kinase signaling pathway; angiogenesis; transport vesicle
Cell line: NIH 3T3 cells
Purification: anti bait coimmunoprecipitation
Reference: PMID 15001553

Subunits (3):
- Flt1 (FMS-like tyrosine kinase 1): Vascular endothelial growth factor receptor 1
- Cbl (Cbl proto-oncogene): E3 ubiquitin-protein ligase CBL
- Cd2ap (CD2-associated protein): CD2-associated protein
